ML 9
Mus musculus, Comparative Toxicogenomics Database, MeSH C056218

ML 9 results in decreased activity of protein:
- Trpc6 (PMID 17603544)

ML 9 results in increased activity of protein:
- Trpc7 (PMID 17603544)

Interactions in context:
- ML 9 inhibits the reaction [MYLK protein results in increased uptake of Glucose] (PMID 18773891)
